Target: COLEC10
Organism: Homo sapiens
Identifier: Q9Y6Z7
Protein name: Collectin-10

Regulation collected from pathway and interaction resources:
Small molecules without a cited paper, each acts on COLEC10: 3385 [CancerDrugsDB]

Intercellular roles and location: ecm, extracellular, intracellular, ligand, receptor, secreted